Curated chemical-gene interactions, Comparative Toxicogenomics Database
Organism: Cricetulus griseus

The compound results in increased activity of protein:
- P2RY1 (PMID 14742736)

Compound: 2-methylthio-ATP (MeSH C008501)
